# LldR regulon

Organism: Ralstonia metallidurans CH34
Source: RegPrecise 3
Regulator type: Transcription factor
Regulation mode: repressor
Size: 5 genes in 2 operons
Method: comparative genomics reconstruction; positions are relative to the first gene's start codon

Regulated operons:
- lldR. Site: AATTGGTTGGACCAGTT at -48 (score 5.3). Genes: lldR (Rmet_5900): Lactate-responsive regulator LldR, GntR family.
- lldE-lldG-lldF-lldP. Site: AACTGGTCCAACCAATT at -106 (score 5.9). Genes: lldE (Rmet_5899): L-lactate dehydrogenase, Fe-S oxidoreductase subunit; lldG (Rmet_5898): L-lactate dehydrogenase, subunit LldG; lldF (Rmet_5897): L-lactate dehydrogenase, iron-sulfur cluster-binding subunit; lldP (Rmet_5896): L-lactate permease.

Biological process: Lactate utilization
Effector: L-lactate
Regulator family: GntR/Others
Regulator locus tag: Rmet_5900
Regulog: LldR - Ralstonia
